KCH1 (SGD:S000003815)
Organism: Saccharomyces cerevisiae S288C
Type: Gene Ontology causal activity model

Annotated activities:
- KCH1 acts in potassium ion transmembrane transport [direct assay: PMID 23204190]
- KCH1 has potassium ion transmembrane transporter activity [direct assay: PMID 23204190]
Other statements:
- KCH1 (located in fungal-type vacuole) [high throughput direct assay: PMID 14562095]
- KCH1 (located in mating projection) [direct assay: PMID 23204190]
- KCH1 (located in plasma membrane) [direct assay: PMID 23204190]